heptadecane biosynthesis

Organism: Arabidopsis thaliana
Source: AraCyc PMN 17

Steps:
1. stearate + a soluble [acyl-carrier protein] + ATP => a stearoyl-[acp] + AMP + pyrophosphate (EC 6.2.1.20; RXN-13268)
   no enzyme is linked to this step in the database
2. a stearoyl-[acp] + NAD(P)H + H+ => octadecanal + NAD(P)+ + a soluble [acyl-carrier protein] (EC 1.2.1.80; RXN-11707)
   no enzyme is linked to this step in the database
3. octadecanal + dioxygen + 2 NADPH + H+ => heptadecane + formate + H2O + 2 NADP+ (EC 4.1.99.5; OCTADECANAL-DECARBONYLASE-RXN)
   enzyme: aldehyde oxygenase (deformylating), encoded by AT5G57800, AT2G37700, AT1G02190
   enzyme: fatty aldehyde decarbonylase, encoded by CER1 (AT1G02205); evidence: PMID 8718622. Note: Biochemical studies have shown that the cer1 mutant was blocked in the conversion of C30 aldehydes to C29 alkanes. The cer1 mutant also lacks secondary alcohols and ketones. It suggests that the cer1 gene encodes the fatty aldehyde decarbonylase in wax biosynthesis [PMID 8718622].

Genes (4): CER3, AT2G37700, CER1, AT1G02190

Identifier: PWY-6622
Pathway class: Alkane Biosynthesis
Linked pathways: a stearoyl-[acp] -> stearate biosynthesis II (bacteria and plants)
References: PMID 18251711, 18957585, 20061450, 21341652, 22074177, 22947199, 26459862

Summary:
Supporting evidence for this pathway in Arabidopsis thaliana col: This pathway is on the list of Accept-If-Predicted Pathways (AIPP) generated for the COMET project, which includes pathways that are present widely throughout the plant kingdom. The AIPP list contains pathways that are automatically accepted if they are predicted for any plant species database. However, AIPP pathways are not automatically imported into databases if they are not predicted by the Pathologic program. Summary from MetaCyc: All cyanobacterial membranes contain alkanes and/or alkenes of 1519 carbons at concentrations similar to that of chlorophyll. The most common alkanes observed are pentadecane and heptadecane [PMID 17731762, 12495426]. These alkanes are prduced from fatty acids in three steps - activation of the fatty acid by an acyl-carrier-protein, reduction of the activated fatty acid to an aldehyde, and decarbonylation of the aldehyde, resulting in an alkane that is one carbon short of the original fatty acids. Since most fatty acids have an even number of carbons (fatty acids are synthesized by the addition of two carbon units), the resulting alkanes have an odd number of carbons. It should be noted that alkanes are produced in other organisms as well - for example, in the production of plant cuticular waxes [PMID 18251711], as insect pheromones [PMID 7937826, 10406089], in green algae [PMID 1898004, 15630516], in fungi [PMID 18957585] and in bacteria other than cyanobacteria [PMID 6025301, 15170379]. The final step in the synthesis of n-hydrocarbons in animals and higher plants is thought to involve enzymatic decarbonylation of aldehydes to the corresponding alkanes [PMID 3343228, 1608940, 12467640]. The genes that are responsible for alkane biosynthesis in cyanobacteria, which also involve decarbonylation, have been identified and cloned from several strains of cyanobacteria [PMID 20061450, 20671186]. While long-chain activated fatty acids can be generated in cyanobacteria de novo (via the elongase complex),it has been shown that they can also be generated from free fatty acids (provided either externally or by lipid degradation) by the action of long-chain-fatty-acid—[acyl-carrier-protein] ligase [PMID 20061450]. The conversion of the activated fatty acids to alkanes is catalyzed by two enzymes, the products of the SYNPCC7942_1594 and SYNPCC7942_1593 genes, which encode an acyl-[acp] reductase and an aldehyde decarbonylase, respectively. These two genes are located next to each other on the chromosomes of most strains that were studied, and appear to form an operon. In Synechococcus elongatus the two genes reside in an operon with a third gene, accA, which encodes the α subunit of the carboxyl transferase component of acetyl-CoA carboxylase. Extracts of Escherichia coli expressing the two genes contained substantial quantities of odd-chain alkanes and alkenes. Aldehyde decarbonylase was originally thought to produce carbon monoxide like the enzymes from higher plants and green algae. However, the most recent studies showed that the actual product of the cyanobacterial enzyme is formate [PMID 21341652]. There was some controversy regarding the actual reaction. While some researchers found that the enzyme requires oxygen [PMID 21671322, 21462983], others reported that the enzyme is much more active anaerobically [PMID 22074177]. However, additional work verified that the enzyme is indeed an oxygenase [PMID 22947199]. A mutant of Synechocystis sp. PCC 6803 that does not produce alkanes exhibited enhanced cyclic electron flow, in which electrons from photosystem I (PSI) were returned to the plastoquinone pool, resulting in a slower growth rate [PMID 26459862].
